Signaling pathways that are activated by TMEM16A in cancer
Cell-specific mechanisms of TMEM16A Ca2+-activated chloride channel in cancer. Hui Wang, et al. Mol Cancer. 2017;16:152. PMC5594453, F3

The signaling pathways that are activated by TMEM16A in cancer. TMEM16A directly interacts with EGFR [], and promotes EGFR phosphorylation, which activates the AKT/SRC/ERK1/2 signaling []. In addition, TMEM16A increases autocrine secretion of EGF in breast cancer cells []. TMEM16A directly interacts with IP3R, and increased Ca2+ release from the ER []. TMEM16A activates CaMKII by increasing intracellular Ca2+ concentrations, and CaMKII subsequently activates the AKT/SRC/ERK1/2 signaling []. TMEM16A also activates the Ras-Raf-Mek-ERK1/2 signaling pathway in UM-SCC1 HNSCC cells and T24 bladder cells []. In SMMC-7721 human hepatoma cells, TMEM16A activates the p38 signaling pathway []. TMEM16A activates the NFκB signaling pathway and promotes the gene transcription in glioma cells []. +, activates the signaling pathway.?, the mechanisms of how TMEM16A activates the signaling pathway are unknown

Possible Homo sapiens genes, matched automatically to the figure's text: EGF, EGFR, SRC
